Text mining of the figure suggests these Homo sapiens genes: ENO2, ENO3, ENO1, ENO4, C2, C3

Caption: Free energies (calculated at the M06-2X/6-311++G(d,p)-ECFPCM(water)//M06-2X/6-31G(d)-IEFPCM (water) level) for various models (red, blue, green) with the Arg192 general acid (modeled by a guanidinium moiety) catalyzed epoxide ring-opening mechanism; initial protonation of the epoxide leads to ring opening to form a hydroxy cation (31 and 34), and deprotonation accompanies the 1,2 shift to generate the final spirocycle product.
Paper: Molecular Basis for Spirocycle Formation in the Paraherquamide Biosynthetic Pathway. Amy E. Fraley, et al. J Am Chem Soc. ;142(5):2244-2252. PMC7065246, Scheme 2
Pathway figure: Molecular Basis for Spirocycle Formation in the Paraherquamide Biosynthetic Pathway
